Pathway: poly(ribitol phosphate) teichoic acid biosynthesis
Organism: Staphylococcus aureus (strain USA300)

Class: Cell wall biogenesis

Member: Ribitol-5-phosphate cytidylyltransferase 1, gene tarI1 (SAUSA300_0249), UniProt Q2FK15, EC 2.7.7.40
  D-ribitol 5-phosphate + CTP + H(+) = CDP-L-ribitol + diphosphate [RHEA:12456]
  Function: Catalyzes the transfer of the cytidylyl group of CTP to D-ribitol 5-phosphate.
  Evidence for the pathway: by sequence model
